Pathway: NAD(+) biosynthesis
Organism: Aeromonas salmonicida (strain A449)

Class: Cofactor biosynthesis

Sub-pathway: deamido-NAD(+) from nicotinate D-ribonucleotide
Step 1 of 1: Probable nicotinate-nucleotide adenylyltransferase, gene nadD (ASA_1065), UniProt A4SJW5, EC 2.7.7.18
  nicotinate beta-D-ribonucleotide + ATP + H(+) = deamido-NAD(+) + diphosphate [RHEA:22860]
  Function: Catalyzes the reversible adenylation of nicotinate mononucleotide (NaMN) to nicotinic acid adenine dinucleotide (NaAD).
  Evidence for the pathway: by sequence model
